SAC3 (SGD:S000002566)
Organism: Saccharomyces cerevisiae S288C
Type: Gene Ontology causal activity model

Annotated activities:
- SAC3 acts in mRNA 3'-end processing [mutant phenotype: PMID 18614048]
- SAC3 acts in transcription-coupled nucleotide-excision repair [mutant phenotype: PMID 17537816]
- SAC3 acts in mRNA export from nucleus [physical interaction: PMID 12631707]
- SAC3 acts in mitotic cell cycle [mutant phenotype: PMID 8799844]
- SAC3 acts in nuclear mRNA surveillance [mutant phenotype: PMID 18003937]
- SAC3 acts in protein export from nucleus [mutant phenotype: PMID 10716708]
- SAC3 acts in post-transcriptional tethering of RNA polymerase II gene DNA at nuclear periphery [mutant phenotype: PMID 18003937]
- SAC3 acts in ribosomal small subunit biogenesis [mutant phenotype: PMID 19806183]
- SAC3 acts in actin filament-based process [genetic interaction: PMID 2656401]
- SAC3 has protein binding; input NUP1 [physical interaction: PMID 12411502]
- SAC3 has protein binding; input MEX67 [physical interaction: PMID 12411502]
- SAC3 has protein binding; input SUB2 [physical interaction: PMID 12411502]
- SAC3 has protein binding; input THP1 [physical interaction: PMID 12411502]
Other statements:
- SAC3 (part of nuclear pore cytoplasmic filaments) [direct assay: PMID 12631707]
- SAC3 (part of transcription export complex 2) [direct assay: PMID 15311284]